Measured equilibrium constants and enthalpies of enzyme-catalysed reactions
L-phenylalanine(aq) + 2-oxoglutarate(aq) = phenylpyruvate(aq) + L-glutamate(aq)
  Tewari Y.B.; Kishore N.; Goldberg R.N.; Luong T. N.; J. Chem. Thermodyn.; 30 777 (1998). Method: calorimetry. Buffer: phosphate.
  - ΔH 8.3 kJ/mol, T 298.15 K, pH 7.30
L-phenylalanine(aq) + 2-oxoglutarate(aq) = phenylpyruvate(aq) + L-glutamate(aq)
  Tewari Y.B.; Kishore N.; Goldberg R.N.; Luong T. N.; J. Chem. Thermodyn.; 30 777 (1998). Method: HPLC. Buffer: phosphate.
  - K' 1.069, T 298.15 K, pH 7.57, rating A
  - K' 1.024, T 298.15 K, pH 7.46, rating A
L-tyrosine(aq) + 2-oxoglutarate(aq) = 4-hydroxyphenylpyruvate(aq) + L-glutamate(aq)
  Tewari Y.B.; Kishore N.; Goldberg R.N.; Luong T. N.; J. Chem. Thermodyn.; 30 777 (1998). Method: calorimetry. Buffer: phosphate.
  - ΔH 8.4 kJ/mol, T 298.15 K, pH 7.64
L-tyrosine(aq) + 2-oxoglutarate(aq) = 4-hydroxyphenylpyruvate(aq) + L-glutamate(aq)
  Tewari Y.B.; Kishore N.; Goldberg R.N.; Luong T. N.; J. Chem. Thermodyn.; 30 777 (1998). Method: HPLC. Buffer: phosphate.
  - K' 0.876, T 298.15 K, pH 7.74, rating A
  - K' 0.88, T 298.15 K, pH 7.45, rating A

Thermodynamics of the reactions of tyrosine aminotransferase (EC 2.6.1.5), NIST TECRDB.